Amino Acids in Rice Grains and Their Regulation by Polyamines and Phytohormones
Amino Acids in Rice Grains and Their Regulation by Polyamines and Phytohormones. Jianchang Yang, et al. Plants (Basel). 2022 Jun;11(12):1581. PMC9228293, F2

Amino acid metabolic pathway of aspartate family in higher plants. GS, glutamine synthetase; GOGAT, glutamate synthase; AST, aspartate transaminase; AS, asparagine synthetase; ASN, asparaginase; AK, aspartate kinase; HSDH, homoserine dehydrogenase; DHDPS, dihydropicolinate synthase; HK, homoserine kinase; TS, threonine synthase; CS, cysthationine synthase; TD, threonine dehydratase; DHDPR, dihydropicolinate reductase; DAPD, diaminopimelate decarboxylase; LKR, lysine α-ketoglutarate reductase; SDH, saccharopine dehydrogenase. The figure is made according to [,,,].
